Possible Homo sapiens genes, matched automatically to the figure's text: MT-CO2, CXCL9, CXCL8, IDO1, CXCL10, CCL22, CXCR1, CXCR3, CCR4

Caption: The molecular components of BCG-driven inflammation in bladder cancer microenvironment. BCG activates NFκB/TNFα signaling pathway which is responsible for the induction of CTL-promoting cytokines (CXCL9 and CXCL10), but also triggers the suppressive COX2/PGE2/EP4 pathway which includes MDSC/Treg-attracting chemokines (CXCL8 and CCL22) and additional immunosuppressive inflammatory mediators (IDO1 and IL-10). Combining BCG with indomethacin, celecoxib or EP4 blockade selectively enhances the CTL attraction but eliminates the PGE2 dependent suppressive factors, favoring antitumor immunity.
Paper: NFκB-Activated COX2/PGE2/EP4 Axis Controls the Magnitude and Selectivity of BCG-Induced Inflammation in Human Bladder Cancer Tissues. Omar M. Ibrahim, et al. Cancers (Basel). 2021 Mar;13(6):1323. PMC7998891, F6
Pathway figure: Molecular components of BCG-driven inflammation in bladder cancer microenvironment
